Possible Homo sapiens genes, matched automatically to the figure's text: AIM2

Caption: The two-step synthetic pathway towards the methanofullerenes AIM 1–9.
Paper: Novel indolin-2-one-substituted methanofullerenes bearing long n-alkyl chains: synthesis and application in bulk-heterojunction solar cells. Irina P Romanova, et al. Beilstein J Org Chem. 2014;10:1121-1128. PMC4077430, S1
Pathway figure: The two-step synthetic pathway towards the methanofullerenes AIM 1–9
